FrlR regulon
Escherichia coli K-12 MG1655, RegulonDB 14.5

As a dimer, FrlR binds DNA to regulate transcription, and it becomes inactive as a regulator when it is bound to fructoselysine-6-phosphate . It has a winged helix-turn-helix domain for binding DNA, and this domain contains the amino acids Arg49, Gly70, and Lys71, which appear to be essential for DNA binding . FrlR has similarity to Bacillus subtilis FrlR , B. subtilis NagR , and S. enterica FraR . As homologues, this protein appears to pertain to the GntR/HutC family of transcriptional regulators . FrlR: fructolysine.

Encoded by: frlR
Also called: YhfR; FrlR
Active forms: FlrR
Inactive forms: FrlR- N6-(1-deoxy-6-O-phospho-D-fructos-1-yl)-L-lysine
Effectors that inactivate it: N6-(1-deoxy-6-O-phospho-D-fructos-1-yl)-L-lysine
Effectors bound in the interactions listed: FlrR
Regulator type: transcription factor
Targets: 5 genes (0 activated, 5 repressed, 0 both)
Sequences: binding site in capitals, flanks in lower case

Regulated transcription units and genes:
- frlABCDR (promoter frlAp1, sigma70): frlA, fructoselysine/psicoselysine transporter; frlB, fructoselysine 6-phosphate deglycase; frlC, fructoselysine 3-epimerase; frlD, fructoselysine 6-kinase; frlR, DNA-binding transcriptional regulator FrlR
    repressor when bound to FlrR, site atcatgcattGTCATGTTACcttttaaatg at 12.5 from the transcription start; confirmed evidence (a person inferred or reviewed a computer inference of sequence function based on similarity to a consensus sequence.; binding of purified proteins; site mutation; gene expression analysis). PMID 32979851
